Megestrol
Homo sapiens, Comparative Toxicogenomics Database, MeSH D008535

Megestrol affects the expression of protein:
- CLU, GAL, GAP43, RET, TIMP1 (PMID 12388792)

Megestrol results in increased activity of protein:
- NR1I2 (PMID 21068194)
